One subsystem of Published model iJS747, a genome-scale metabolic model of Geobacter sulfurreducens PCA: 1 reaction and 1 gene.
The model file names no subsystems; reactions are grouped by the subsystem or pathway that their identifiers have in BiGG, VMH, KEGG or MetaCyc, so a group may be only a fragment of its pathway.

1. 5-Methylcytosine aminohydrolase
   5mcsn + h2o + h <-> nh4 + thym  (cytoplasm)
   Genes: GSU0065

Subsystem: Pyrimidine catabolism